MNXR182765: TrnRxn_cpd30679

Reaction: 3,5-dinitrobenzoic acid [side 1] = 3,5-dinitrobenzoic acid [side 2]
Mass and charge balanced. Transport between compartments.

The same reaction in each source database:
- ModelSEED rxn39158 (TrnRxn_cpd30679): 3,5-Dinitrobenzoic acid [inside] = 3,5-Dinitrobenzoic acid [outside]
